Glycolipid
KEGG compound C05005

## Reactions
  UDP-N-acetyl-alpha-D-glucosamine <=> Glycolipid (R00422)
  CMP-N-acetylneuraminate <=> Glycolipid (R01120)
  UDP-N-acetyl-D-galactosamine <=> Glycolipid (R01537)
  CMP-N-glycoloylneuraminate <=> Glycolipid (R04289)

## Pathways
  Pertussis (map05133)

## Comment
  Generic compound in reaction hierarchy

## Cross-references
  PubChem: 7490
  ChEBI: 33563
